Scheme summarizing the IFN-τ promoted the MHC class I (MHC-I) expression, and then alleviated the inflammatory response in lipopolysaccharide (LPS)-induced bovine endometrial epithelial cells
IFN-τ Mediated Control of Bovine Major Histocompatibility Complex Class I Expression and Function via the Regulation of bta-miR-148b/152 in Bovine Endometrial Epithelial Cells. Haichong Wu, et al. Front Immunol. 2018;9:167. PMC5801426, F10

Scheme summarizing the IFN-τ promoted the MHC class I (MHC-I) expression, and then alleviated the inflammatory response in lipopolysaccharide (LPS)-induced bovine endometrial epithelial cells. The mechanism was that bta-miR-148b/152 could promote TLR4-triggered inflammatory responses by targeting bovine MHC-I heavy chain, and the MHC-I molecule negatively regulated TLR4-induced inflammatory reactions may through the Fps-SHP-2 pathway.

Candidate Homo sapiens genes, from OCR of the figure and alias matching: PTPN11, IRF6, IL1B, FES, TLR4
